Candidate Homo sapiens genes, from OCR of the figure and alias matching: MTOR, ACSS2, ACSS1

Caption: The profile of SCFAs. The scheme illustrates the general processes of short-chain fatty acid (SCFA) production, absorption, metabolism, and intracellular signaling pathways, along with their concentration gradient and cellular accessibility under physiological conditions. (A, B) A high-fiber diet promotes the expansion of SCFA-producing bacteria, which ferment dietary fiber in the intestinal lumen to generate SCFAs. These SCFAs form a concentration gradient that influences various cell types, including goblet cells, Paneth cells, and T cells. (C) Panel C profiles SCFA-GPCR signaling pathways and SCFA metabolism. SCFAs are enzymatically transformed into acyl-CoA by CoA synthases. For instance, acetate is converted to acetyl-CoA in the cytoplasm by acetyl-CoA synthetase 2 (ACSS2) or in mitochondria by ACSS1. For a more comprehensive understanding of the details related to SCFA metabolism, please refer to Figure 4. The tricarboxylic acid (TCA) cycle and glycolysis supply adenosine triphosphate (ATP) for the NF-κB/MAPK/mTOR signaling and antiviral gene transcription. mTOR, mechanistic target of rapamycin. The figure was created using BioRender (https://BioRender.com)
Paper: Short-chain fatty acids: key antiviral mediators of gut microbiota. Zhiqiang Xu, et al. Front Immunol. 2025;16(NA). PMC12331605, F1
Pathway figure: Profile of SCFAs
